Organism: Mus musculus
Source: CORUM 5.0

Subunits:
- Cebpa
- Smarca2

Complex: Cebpa-Smarca2 complex